Organism: Mus musculus
Source: miRTarBase
Content: experimentally tested microRNA to target interactions; genes are those of the organism named

Weak evidence from HITS-CLIP聽, PMID 24038734 (7):
Ang, Entpd4, Fbxo6, Map1b, Mapk8ip2, Osbpl10, Zswim1

microRNA: hsa-miR-122-5p
